MNXR134424: R04252

Reaction: (2-aminoethyl)phosphonate (MNXM1692) = 2-Aminoethylphosphocholate (MNXM92882)
Not balanced or not checked.
Compounds:
- (2-aminoethyl)phosphonate (MNXM1692; chebi:57418), C2H8NO3P, charge 0, SMILES [NH3+]CCP(=O)([O-])O
- 2-Aminoethylphosphocholate (MNXM92882; seedM:cpd03386), C26H45NO7P, charge -1, SMILES C[C@H](CCC(=O)NCCP(=O)([O-])O)[C@H]1CC[C@H]2[C@@H]3C(O)C[C@@H]4C[C@H](O)CC[C@]4(C)[C@H]3C[C@H](O)[C@]12C

The same reaction in each source database:
- ModelSEED rxn02966 (R04252): Ciliatine = 2-Aminoethylphosphocholate
